UDP-N-acetyl-D-galactosamine:polypeptide N-acetylgalactosaminyl transferase
KEGG reaction R02183

## Equation
UDP-N-acetyl-D-galactosamine + Polypeptide <=> UDP + N-Acetyl-alpha-D-galactosaminyl-polypeptide

## Compounds
- UDP (C00015, C9H14N2O12P2)
- UDP-N-acetyl-D-galactosamine (C00203, C17H27N3O17P2)
- Polypeptide (C00403, C4H6N2O3R2(C2H2NOR)n)
- N-Acetyl-alpha-D-galactosaminyl-polypeptide (C04387, C8H14NO6R)

## Substrate-product pairs
- UDP / UDP-N-acetyl-D-galactosamine (RC00005)

## Enzymes
- polypeptide N-acetylgalactosaminyltransferase (EC 2.4.1.41)

## Cross-references
- RHEA: 23959
